Category: Hemolytic uremic syndrome
Organism: Homo sapiens
Source: UniProt keyword, keyword

Members (11):
1. C1GALT1C1, C3, CD46, CFB, CFH, CFHR1, CFHR3, CFHR5, CFI, DGKE, THBD